Pathway figure: Therapies Targeting Metabolic Pathways in Cancer Stem Cells
Paper: Potential Therapies Targeting Metabolic Pathways in Cancer Stem Cells. Yao-An Shen, et al. Cells. 2021 Jul;10(7):1772. PMC8304173, F4
Possible Homo sapiens genes, matched automatically to the figure's text: FASN, ACY1, SLC27A3, CPT1B, CPT2, STAT3, ACLY, ALOX5

Caption: The regulation of fatty acid metabolism in CSCs. Lipid metabolism plays an important role in regulating the stemness properties of CSCs. In the pathway of fatty acid metabolism, acyl-CoA synthetase very-long-chain 3 (ACSVL3/SLC27A3) promotes the conversion of fatty acyl adenylate to fatty acyl CoA, which subsequently leads to β-oxidation of fatty acids and confers the stemness properties to CSCs. The generation of fatty acyl carnitine is supported by carnitine palmitoyltransferase 1B (CPT1B), which is upregulated by leptin-induced JAK/STAT3 signaling. JAK/STAT3 signaling can be repressed by AZD1480, a pan-JAK small molecule inhibitor, which may also affect the generation of CPT1B. Lipid desaturation has also been suggested to enhance CSCs maintenance, which is critically mediated by an increase of the stearoyl-CoA desaturase 1 (SCD1) activity. The enhanced expression of SCD1 leads to the transformation of saturated fatty acids (SFAs) to monounsaturated fatty acids (MUFAs), which subsequently promotes the activity of nuclear factor kappa B (NFκB). There is a feedforward loop that unsaturated fatty acids increase SCD1 via NFκB. The addition of curcumin blocks the expression of SCD1, which at last exerts the effect similar to CAY10566 and SC-26196 that influences the conversion of SFAs to MUFAs. Lipid metabolism enzymes such as arachidonic acid 5-lipoxygenase (ALOX5) also support the maintenance of stemness of CSCs by increasing the generation of leukotrienes (LT) from arachidonic acid (AA). Anticancer therapies targeting fatty acid metabolism may inhibit enzymes to modulate the stemness property of CSCs. The abovementioned pathways including fatty acid synthesis can be inhibited by cerulenin, soraphen and by blocking PPARγ signaling with GW9662, respectively.
